MyD88 and IRAK-4-mediated signaling pathway
Interleukin-1 Receptor-Associated Kinase 4 Deficiency in a Greek Teenager. Panagiota Karananou, et al. Case Reports Immunol. 2020;2020:8846827. PMC7568159, F2

Text mining of the figure suggests these Homo sapiens genes: TLR1, TLR2, TLR5, TLR6, TLR10, TLR4, TLR3, TLR8, TLR9, TLR7, MYD88, IRAK4
